One lipid class (a kind of Isogloboside NeuAcGal-iGb4Cer), from SwissLipids.
SMILES: O[C@H]1[C@H](O[C@H]([C@@H]([C@H]1O[C@]2(O[C@]([C@@H]([C@H](C2)O)NC(C)=O)([C@@H]([C@H](O)CO)O)[H])C([O-])=O)O)O[C@@H]3[C@H]([C@@H](O[C@@H]([C@@H]3O)CO)O[C@H]4[C@H]([C@H](O[C@H](O[C@H]5[C@H]([C@H](O[C@@H](O[C@@H]6[C@H](O[C@@H](OC[C@@H]([C@@H](/C=C/CCCCCCCCCCCCC)O)NC(=O)*)[C@@H]([C@H]6O)O)CO)[C@@H]5O)CO)O)[C@@H]4O)CO)O)NC(C)=O)CO

Name of this entry: Isogloboside NeuAcGal-iGb4Cer (d18:1(4E)).